7,8-dihydromethysticin
Rattus norvegicus, Comparative Toxicogenomics Database, MeSH C107882

7,8-dihydromethysticin results in decreased activity of protein:
- CYP2C19, CYP2C9 (PMID 16033948)
